Roles that dopamine receptors play in regulating inflammasome formation as well as NFKB pathway
Immunomodulatory Effects of Dopamine in Inflammatory Diseases. Yifei Feng, et al. Front Immunol. 2021;12:663102. PMC8063048, F1

Roles that dopamine receptors play in regulating inflammasome formation as well as NF-κB pathway. (A) Elevated cAMP, induced by D1 like receptors, directly binds to NLRP3, triggering the ubiquitination of NLRP3 NACHT and LRR domains with K48 ubiquitin chains by MARCH7, targeting NLRP3 to autophagy-mediated degradation. (B) β-arrestin2 recruited by D2R binds to NLRP3 to repress its activation. (C) D5R directly recruits TRAF6, ARRB2, TAK1, IKKs, and PP2A to form a multiprotein complex, impairing TRAF6-mediated activation of NF-κB. (D) Activated cAMP/PKA/CREB signaling inhibits p65/RelA and p50 activation as well as their DNA binding by delaying IKB-α degradation and competing for the KIX binding site on CREB binding protein. (E) D2R signaling increases the level of CRYAB, which combines with NF-κB p65, thus negatively regulating the NF-κB signaling pathway. (F) D2R activation increases the expression of PPP2R2C, leading to PP2A and Akt dephosphorylation, and to the inhibition of the IKKα/IκBα/NF-κB signaling pathway.

Possible Homo sapiens genes, matched automatically to the figure's text: PPIA, NLRP3, CRYAB
